MNXR111991: S-Adenosyl-L-methionine:Anhalonidine O-methyltransferase

Reaction: Anhalonine (MNXM10713) + S-adenosyl-L-homocysteine (MNXM1102167) + H(+) (MNXM1) = S-adenosyl-L-methionine (MNXM1363767) + Anhalonidine (MNXM7069)
Mass and charge balanced.
Compounds:
- Anhalonine (MNXM10713; chebi:80670), C13H19NO3, charge 0, SMILES COC1=C(OC)C(OC)=C2C(=C1)CCNC2C
- S-adenosyl-L-homocysteine (MNXM1102167; chebi:57856), C14H20N6O5S, charge 0, SMILES NC1=NC=NC2=C1N=CN2[C@@H]1O[C@H](CSCC[C@H]([NH3+])C(=O)[O-])[C@@H](O)[C@H]1O
- H(+) (MNXM1; mnx:PROTON), H, charge 1, SMILES [H+]
- S-adenosyl-L-methionine (MNXM1363767; chebi:59789), C15H23N6O5S, charge 1, SMILES C[S+](CC[C@H]([NH3+])C(=O)[O-])C[C@H]1O[C@@H](N2C=NC3=C2N=CN=C3N)[C@H](O)[C@@H]1O
- Anhalonidine (MNXM7069; chebi:80669), C12H17NO3, charge 0, SMILES COC1=C(OC)C(O)=C2C(=C1)CCNC2C
EC numbers: 2.1.1.-

The same reaction in each source database:
- KEGG R08446: Anhalonidine + S-Adenosyl-L-methionine <=> Anhalonine + S-Adenosyl-L-homocysteine
- ModelSEED rxn12092 (S-Adenosyl-L-methionine:Anhalonidine O-methyltransferase; R08446): S-Adenosyl-L-methionine + Anhalonidine = S-Adenosyl-homocysteine + H+ + Anhalonine
